IL1RL2
Type: protein
Organism: Homo sapiens
Identifier: Q9HB29
Protein name: Interleukin-1 receptor-like 2

Curated causal relations that act on it:
IL1F10 (Interleukin-1 family member 10) down-regulates the activity of IL1RL2 by binding.
  Evidence (PMID 31736959; Homo sapiens): IL-38 binds to IL-36R and IL-1RAcP, inhibiting the biologic function of IL-36